Pathway figure: Comprehensive transcriptome profiling to identify genes involved in pistil abortion of Japanese apricot
Paper: Comprehensive transcriptome profiling to identify genes involved in pistil abortion of Japanese apricot. Shahid Iqbal, et al. Physiol Mol Biol Plants. 2021 Jun;27(6):1191-1204. PMC8212332, F5

Caption: Heatmap showing relative changes in the expression pattern related to plant hormone signaling pathway for eight hormones for different stages of pistil abortion in Japanese apricot. The color scale on each Heatmap showed their expression value
